CTP biosynthesis via salvage pathway in Borrelia recurrentis (strain A1)

Class: Pyrimidine metabolism

Sub-pathway: CTP from cytidine
Step 1 of 3: Uridine kinase, gene udk (BRE_20), UniProt B5RQJ8, EC 2.7.1.48
  uridine + ATP = UMP + ADP + H(+) [RHEA:16825]
  cytidine + ATP = CMP + ADP + H(+) [RHEA:24674]
  Location: Cytoplasm
  Evidence for the pathway: by sequence model
